Pathway: gluconeogenesis
Organism: Frankia alni (strain DSM 45986 / CECT 9034 / ACN14a)

Class: Carbohydrate biosynthesis

Member: Phosphoenolpyruvate carboxykinase [GTP], gene pckG (FRAAL6204), UniProt Q0RCJ7, EC 4.1.1.32
  oxaloacetate + GTP = phosphoenolpyruvate + GDP + CO2 [RHEA:10388]
  Cofactors: Mn(2+)
  Location: Cytoplasm
  Function: Catalyzes the conversion of oxaloacetate (OAA) to phosphoenolpyruvate (PEP), the rate-limiting step in the metabolic pathway that produces glucose from lactate and other precursors derived from the citric acid cycle.
  Evidence for the pathway: by sequence model
